Reaction: diphosphate + AMP + (9Z)-octadecenoyl-coa = (9Z)-octadecenoate + ATP + CoA
Not balanced or not checked.
Compounds:
- diphosphate (MNXM11; chebi:33019), HO7P2, charge -3, SMILES [H]OP(=O)([O-])OP(=O)([O-])[O-]
- AMP (MNXM728294; chebi:456215), C10H12N5O7P, charge -2, SMILES NC1=NC=NC2=C1N=CN2[C@@H]1O[C@H](COP(=O)([O-])[O-])[C@@H](O)[C@H]1O
- (9Z)-octadecenoyl-coa (MNXM728573; biggM:ocdce9coa)
- (9Z)-octadecenoate (MNXM1364393; chebi:30823), C18H33O2, charge -1, SMILES CCCCCCCC/C=C\CCCCCCCC(=O)[O-]
- ATP (MNXM3; chebi:30616), C10H12N5O13P3, charge -4, SMILES NC1=NC=NC2=C1N=CN2[C@@H]1O[C@H](COP(=O)([O-])OP(=O)([O-])OP(=O)([O-])[O-])[C@@H](O)[C@H]1O
- CoA (MNXM727276; chebi:57287), C21H32N7O16P3S, charge -4, SMILES CC(C)(COP(=O)([O-])OP(=O)([O-])OC[C@H]1O[C@@H](N2C=NC3=C2N=CN=C3N)[C@H](O)[C@@H]1OP(=O)([O-])[O-])[C@@H](O)C(=O)NCCC(=O)NCCS

The same reaction in each source database:
- BiGG: AMP C10H12N5O7P + Diphosphate + (9Z)-octadecenoyl-coa = ATP C10H12N5O13P3 + Coenzyme A + Octadecenoate (18:1(9Z))

Names: Long-chain acyl-CoA synthetase (18:1(9Z))

Source identifiers: BiGG FACOAL181_1
MetaNetX MNXR99172
